Reaction: 2 3-(all-trans-octaprenyl)benzene-1,2-diol = 2 2-all-trans-octaprenylphenol + O2
Mass and charge balanced.
Compounds:
- 3-(all-trans-octaprenyl)benzene-1,2-diol (MNXM1368541; chebi:1233), C46H70O2, charge 0, SMILES CC(C)=CCC/C(C)=C/CC/C(C)=C/CC/C(C)=C/CC/C(C)=C/CC/C(C)=C/CC/C(C)=C/CC/C(C)=C/CC1=C(O)C(O)=CC=C1
- 2-all-trans-octaprenylphenol (MNXM1368726; chebi:40407), C46H70O, charge 0, SMILES CC(C)=CCC/C(C)=C/CC/C(C)=C/CC/C(C)=C/CC/C(C)=C/CC/C(C)=C/CC/C(C)=C/CC/C(C)=C/CC1=C(O)C=CC=C1
- O2 (MNXM735438; chebi:15379), O2, charge 0, SMILES O=O

The same reaction in each source database:
- ModelSEED: 0.5 O2 + 2-Octaprenylphenol = 2-Octaprenyl-6-hydroxyphenol
- ModelSEED: O2 + 2 2-Octaprenylphenol = 2 2-Octaprenyl-6-hydroxyphenol

Names: 2-Octaprenylphenol hydroxylase; OPHHX; 2-octaprenylphenol hydroxylase; 2-OCTAPRENYLPHENOL-HYDROX-RXN

Source identifiers: ModelSEED rxn09044, ModelSEED rxn12225
MetaNetX MNXR195540
